Possible Homo sapiens genes, matched automatically to the figure's text: TGFB2, TGFB1, TGFB3

Caption: A diagram showing the signaling pathways involving HIPK/Daxx/JNK for steroidogenic gene expression and for apoptosis. The upper rectangle shows steroidogenic gene activation in Y1 cells, and the lower panel indicates the apoptosis pathway in Hep3B cells. The solid arrows indicate direct effects, and dotted arrows indicate indirect effects involving several steps.
Paper: Death-associated Protein 6 (Daxx) Mediates cAMP-dependent Stimulation of Cyp11a1 (P450scc) Transcription. Hsin-Chieh Lan, et al. J Biol Chem. 2012 Feb 17;287(8):5910-5916. PMC3285359, FIGURE 8
Pathway figure: A diagram showing the signaling pathways involving HIPK/Daxx/JNK for steroidogenic gene expression and for apoptosis
